Caption: Schematic presentation of the Nrf2/Keap1 signalling pathway and Nrf2 responses to oxidative stress. Nrf2, nuclear factor erythroid 2-related factor 2; Keap1, Kelch ECH-associating protein 1; CuI3, Cullin3; Rbx1, Ring Box1; Ub, ubiquitin; ARE, antioxidant response element; sMaf, small musculoaponeurotic fibrosarcoma proteins.
Paper: Drug Delivery Strategies for Curcumin and Other Natural Nrf2 Modulators of Oxidative Stress-Related Diseases. Nina Katarina Grilc, et al. Pharmaceutics. 2021 Dec;13(12):2137. PMC8708625, F1
Pathway figure: Drug Delivery Strategies for Curcumin and Other Natural Nrf2 Modulators of Oxidative Stress-Related Diseases
